# Fer (FER tyrosine kinase)

Organism: Mus musculus
Source: PhosphoSitePlus regulatory sites

Modified sites with a known effect (2):
- Y402 phosphorylation: EPPPVVNyEEDARSV | process: cell cycle regulation; cell motility, altered | PMID 18515860
- Y715 phosphorylation: RQEDGGVySSSGLKQ | domain PK_Tyr_Ser-Thr | process: cell cycle regulation; cell motility, altered | PMID 18515860

Protein type: EC 2.7.10.2; KINASE; Kinase, protein; Oncoprotein; Protein kinase, TK; Protein kinase, tyrosine (non-receptor)
UniProt: P70451
